Text mining of the figure suggests these Homo sapiens genes: VTA1, F2, RAC1

Caption: Model of how VdASP F2 regulates the formation of melanized microsclerotia in Verticillium dahliae. Under adverse environmental conditions, cell wall protein VdASP F2 transmits external signals into cells, through interacting with membrane protein VdTRP, to activate melanin and microsclerotia biosynthesis pathway. The DHN melanogenesis pathway was drawn based on previous reports. The simplified MAPK signalling pathways was drawn according to the reports. The solid black arrows represent confirmed results, while dashed black arrows represent inference steps.
Paper: Identification of VdASP F2‐interacting protein as a regulator of microsclerotial formation in Verticillium dahliae . Cuimei Guo, et al. Microb Biotechnol. 2022 Jul;15(7):2040-2054. PMC9249328, F8
Pathway figure: Identification of VdASP F2‐interacting protein as a regulator of microsclerotial formation in Verticillium dahliae
